Citric Acid Cycle in Saccharomyces cerevisiae S288C
Subsystem of iND750, a genome-scale metabolic model of Saccharomyces cerevisiae S288C. It holds 13 reactions and 22 genes.

reaction | equation | compartment | EC | gene rule | PMID
Aconitate hydratase | Citrate <=> Isocitrate | cytosol | 4.2.1.3 | ACO1 [YLR304C] | -
Isocitrate dehydrogenase (NADP) | Isocitrate + Nicotinamide adenine dinucleotide phosphate => 2-Oxoglutarate + CO2 + Nicotinamide adenine dinucleotide phosphate - reduced | cytosol | 1.1.1.42 | IDP2 [YLR174W] | -
Itaconate  CoA ligase  ADP forming   mitochondrial | ATP + Coenzyme A + Itaconate <=> ADP + Itaconyl CoA + Phosphate | mitochondria | 6.2.1.5 | LSC1 [YOR142W] and LSC2 [YGR244C] | -
Succinate dehydrogenase  ubiquinone 6   mitochondrial | Ubiquinone 6 + Succinate <=> Fumarate + Ubiquinol 6 | mitochondria | 1.3.5.1 | (SDH3 [YKL141W] and SDH4 [YDR178W] and SDH2 [YLL041C] and SDH9 [YJL045W]) or (SDH3 [YKL141W] and SDH4 [YDR178W] and SDH2 [YLL041C] and SDH1 [YKL148C]) or (SDH4 [YDR178W] and SDH2 [YLL041C] and SHH3 [YMR118C] and SDH1 [YKL148C]) or (SHH4 [YLR164W] and SDH3 [YKL141W] and SDH2 [YLL041C] and SDH1 [YKL148C]) | -
Succinate  CoA ligase  ADP forming | ATP + Coenzyme A + Succinate <=> ADP + Phosphate + Succinyl-CoA | mitochondria | 6.2.1.5 | LSC1 [YOR142W] and LSC2 [YGR244C] | -
Citrate synthase | Acetyl-CoA + H2O + Oxaloacetate => Citrate + Coenzyme A + H+ | mitochondria | 2.3.3.16, 2.3.3.1, 2.3.3.3 | CIT1 [YNR001C] or CIT3 [YPR001W] | -
Aconitate hydratase | Citrate <=> Isocitrate | mitochondria | 4.2.1.3 | ACO1 [YLR304C] or ACO2 [YJL200C] | -
Isocitrate dehydrogenase  NAD | Isocitrate + Nicotinamide adenine dinucleotide => 2-Oxoglutarate + CO2 + Nicotinamide adenine dinucleotide - reduced | mitochondria | 1.1.1.286, 1.1.1.41 | IDH2 [YOR136W] and IDH1 [YNL037C] | -
Oxoglutarate dehydrogenase  lipoamide | 2-Oxoglutarate + H+ + Lipoamide <=> CO2 + S Succinyldihydrolipoamide | mitochondria | 1.2.4.2 | KGD1 [YIL125W] and LPD1 [YFL018C] and KGD2 [YDR148C] | -
Oxoglutarate dehydrogenase  dihydrolipoamide S succinyltransferase | Coenzyme A + S Succinyldihydrolipoamide => Dihydrolipoamide + Succinyl-CoA | mitochondria | 2.3.1.61 | KGD1 [YIL125W] and LPD1 [YFL018C] and KGD2 [YDR148C] | -
Isocitrate dehydrogenase  NADP | Isocitrate + Nicotinamide adenine dinucleotide phosphate => 2-Oxoglutarate + CO2 + Nicotinamide adenine dinucleotide phosphate - reduced | mitochondria | 1.1.1.42 | IDP1 [YDL066W] | -
Citrate synthase | Acetyl-CoA + H2O + Oxaloacetate => Citrate + Coenzyme A + H+ | peroxisome/glyoxysome | 2.3.3.16, 2.3.3.1, 2.3.3.3 | CIT2 [YCR005C] | -
Isocitrate dehydrogenase  NADP | Isocitrate + Nicotinamide adenine dinucleotide phosphate => 2-Oxoglutarate + CO2 + Nicotinamide adenine dinucleotide phosphate - reduced | peroxisome/glyoxysome | 1.1.1.42 | IDP3 [YNL009W] | -